Kinetic measurements of one enzymatic reaction
Cryptosporidium parvum: diamine N-acetyltransferase (EC 2.3.1.57), SSAT (Q5CPU3). Source: Cryptosporidium parvum spermidine/spermine N1-acetyltransferase exhibits different characteristics from the host enzyme (PMID 17289169).
  forward direction; rate law Ordered Bi Bi; recombinant; pH 8, 37 °C; concentration(Spermidine) 0.0005 M, kcat/Km(Spermidine) 2.4e+04 M^-1 s^-1, concentration(Acetyl-CoA) 1.7e-05 to 0.000142 M, Km(Spermidine) 5e-05 M
Mammalia: diamine N-acetyltransferase (EC 2.3.1.57). Source: Mathematical modeling of polyamine metabolism in mammals (PMID 16709566).
  forward direction; Km(Spermidine) 0.00013 M, concentration(Spermidine) 1e-08 M, concentration(Spermine) 1e-08 M, Km(Acetyl-CoA) 1.5e-06 M, concentration(Coenzyme A) 0.00016 M, Km(Coenzyme A) 4e-05 M, concentration(Acetyl-CoA) 3.95e-05 M, Km(Spermine) 3.5e-05 M, volume 1 l, Vmax 1.129e-08 M s^-1
Mus musculus: diamine N-acetyltransferase (EC 2.3.1.57), Sat1 (P48026). Source: Metabolic stability of alpha-methylated polyamine derivatives and their use as substitutes for the natural polyamines (PMID 15611107).
  forward direction; tissue liver; recombinant; Km(Spermidine) 5.2e-05 M, concentration(Spermidine) 0.0001 to 0.001 M, Vmax 4e-05 mol s^-1 g^-1
  forward direction; tissue liver; inhibited by alpha-methylspermidine; recombinant; concentration(alpha-methylspermidine) 0.0001 to 0.001 M, Ki(alpha-methylspermidine) 0.000144 M, concentration(Spermidine) 0.0001 to 0.001 M
  forward direction; tissue liver; inhibited by Bis-alpha-methylspermidine; recombinant; Ki(Bis-alpha-methylspermidine) 3e-05 M, concentration(Spermidine) 0.0001 to 0.001 M, concentration(Bis-alpha-methylspermidine) 0.0001 to 0.001 M

Reaction: Acetyl-CoA + Spermidine <-> Coenzyme A + N1-Acetylspermidine (SABIO-RK)